Reaction: D-glucose + vomilenine = raucaffricine + H2O
Mass and charge balanced.
Compounds:
- D-glucose (MNXM1364061; chebi:4167), C6H12O6, charge 0, SMILES OC[C@H]1OC(O)[C@H](O)[C@@H](O)[C@@H]1O
- vomilenine (MNXM726775; chebi:16408), C21H22N2O3, charge 0, SMILES C/C=C1/[C@@H](O)N2[C@H]3C[C@@H]1C1[C@@H](OC(C)=O)[C@@]4(C[C@@H]12)C3=NC1=C4C=CC=C1
- raucaffricine (MNXM1371434; chebi:17400), C27H32N2O8, charge 0, SMILES C/C=C1/[C@@H](O[C@@H]2O[C@H](CO)[C@@H](O)[C@H](O)[C@H]2O)N2[C@H]3C[C@@H]1C1[C@@H](OC(C)=O)[C@@]4(C[C@@H]12)C3=NC1=C4C=CC=C1
- H2O (WATER; mnx:WATER), H2O, charge 0, SMILES [H]O[H]

The same reaction in each source database:
- KEGG: Raucaffricine + H2O <=> Vomilenine + D-Glucose
- Rhea: raucaffricine + H2O = vomilenine + D-glucose
- ModelSEED: H2O + Raucaffricine = D-Glucose + Vomilenine

Names: raucaffricine beta-D-glucohydrolase; Raucaffricine beta-D-glucohydrolase; R03703; raucaffricine beta-glucosidase
EC numbers: 3.2.1.125 (raucaffricine beta-glucosidase)
Source identifiers: KEGG R03703, Rhea 14557, ModelSEED rxn02631
MetaNetX MNXR197891
